Prostaglandin E2
Organism: Mus musculus

Receptors in cell-cell communication lists:
- Ptger1 (Prostaglandin E2 receptor EP1 subtype): listed by MEBOCOST; metabolite receptor; PMID 17761898
- Ptger2 (Prostaglandin E2 receptor EP2 subtype): listed by MEBOCOST; metabolite receptor; PMID 17761898
- Ptger3 (Prostaglandin E2 receptor EP3 subtype): listed by MEBOCOST; metabolite receptor
- Ptger4 (Prostaglandin E2 receptor EP4 subtype): listed by MEBOCOST; metabolite receptor; PMID 33129574
- Slc22a1 (Solute carrier family 22 member 1): listed by MEBOCOST; metabolite transporter
- Slc22a2 (Solute carrier family 22 member 2): listed by MEBOCOST; metabolite transporter